# Dehydrohistidyltryptophyldiketopiperazine + Dimethylallyl diphosphate <=> Roquefortine C + Diphosphate
KEGG reaction R12439

Equation:
Dehydrohistidyltryptophyldiketopiperazine + Dimethylallyl diphosphate <=> Roquefortine C + Diphosphate

Compounds:
  Diphosphate (C00013, H4P2O7)
  Dimethylallyl diphosphate (C00235, C5H12O7P2)
  Dehydrohistidyltryptophyldiketopiperazine (C22164, C17H15N5O2)
  Roquefortine C (C22165, C22H23N5O2)

Pathways:
  Staurosporine biosynthesis (map00404)
  Biosynthesis of secondary metabolites (map01110)

Enzymes:
  (EC 2.5.1.-)

Orthologs:
  roquefortine prenyltransferase (ROQD, K23889)

Comment:
  roquefortine prenyltransferase
